Caption: Model of the mechanism of vGPCR-mediated ARE-mRNA stabilization. In this working model, vGPCR stimulates two signal transduction pathways that negatively impact ARE-mRNA decay. vGPCR has been reported to promote the phosphorylation and polyubiquitination of TAK1 (), which initiates a signal transduction pathway involving activation of MKK3 and/or MKK6 (), p38 MAPK, and the p38 substrate MK2. MK2 phosphorylates destabilizing ARE-binding proteins like tristetraprolin (TTP), generating binding sites for cytoplasmic 14-3-3 scaffolding proteins that disrupt recruitment of a complex of endo- and exonucleases known as the exosome (, ). In addition, MK2 phosphorylates the heat shock protein 27 (Hsp27), which has been shown to form a complex with p115GEF to activate RhoA (). In response to a variety of stresses, including viral infection, eukaryotic translation initiation factor 2α (eIF2α) is phosphorylated, which prevents initiation by limiting the availability of eIF2-GTP-tRNAmet. Specific RNA binding proteins bind to these stalled translation preinitiation complexes and nucleate the formation of large cytoplasmic mRNP aggregates known as stress granules (SGs), in which translationally inactive transcripts are triaged and routed to sites of reinitiation or degradation (). TTP has been reported to transport bound ARE-mRNAs to processing bodies (PBs), sites of translational repression, and mRNA degradation (). vGPCR activates RhoA (, ), and recent work has shown that RhoA activation disrupts the stress-induced rearrangement of PBs and stabilizes ARE-mRNAs (). We provide evidence that vGPCR impacts both MK2 activity and PB dynamics, thereby potently stabilizing ARE-mRNAs and increasing the production of proteins encoded by ARE-mRNAs (e.g., Cox-2, IL-6). These studies provide the first evidence for vGPCR-mediated reprogramming of host gene expression at the posttranscriptional level, which may facilitate secretion of angiogenic growth factors from lytically infected cells.
Paper: Kaposi's Sarcoma-Associated Herpesvirus G-Protein-Coupled Receptor Prevents AU-Rich-Element-Mediated mRNA Decay. Jennifer A. Corcoran, et al. J Virol. 2012 Aug;86(16):8859-8871. PMC3421767, F7
Pathway figure: The mechanism of vGPCR-mediated ARE-mRNA stabilization
